Oxidative Phosphorylation in Homo sapiens
Subsystem of iAT_PLT_636, a genome-scale metabolic model of Homo sapiens. It holds 5 reactions and 91 genes.

- H2O + Diphosphate => H+ + 2 Phosphate in the cytosol. Inorganic diphosphatase (EC 3.6.1.1), encoded by PPA1.
- 5 H+ [mitochondria] + NADH [mitochondria] + Ubiquinone-10 [mitochondria] => 4 H+ [cytosol] + NAD+ [mitochondria] + Ubiquinol-10 [mitochondria]. NADH dehydrogenase, mitochondrial, encoded by NDUFA13 and NDUFS7 and NDUFA12 and TUSC3 and MT-ND2 and MT-ND3 and MT-ND4 and MT-ND4L and MT-ND5 and MT-ND6 and MT-ND1 and NDUFA11 and NDUFA1 and NDUFA2 and NDUFA3 and COXFA4 and NDUFA5 and NDUFA6 and NDUFA7 and NDUFA8 and NDUFA9 and NDUFA10 and NDUFAB1 and NDUFB1 and NDUFB2 and NDUFB3 and NDUFB4 and NDUFB5 and NDUFB6 and NDUFB7 and NDUFB8 and NDUFB9 and NDUFB10 and NDUFC1 and NDUFC2 and NDUFS1 and NDUFS2 and NDUFS3 and NDUFV1 and NDUFS4 and NDUFS5 and NDUFS6 and NDUFS8 and NDUFV2 and NDUFV3.
- ADP [mitochondria] + 4 H+ [cytosol] + Phosphate [mitochondria] => ATP [mitochondria] + H2O [mitochondria] + 3 H+ [mitochondria]. ATP synthase (four protons for one ATP) (EC 3.6.3.14), encoded by ATP5F1D and ATP5F1E and ATP5PB and ATP5MC1 and ATP5MC2 and ATP5MC3 and ATP5MG and ATP5ME and ATP5PF and ATP5PD and ATP5MF and ATP5F1A and NSF and ATP5F1B and ATP5F1C.
- 2 Ferricytochrome c [mitochondria] + 2 H+ [mitochondria] + Ubiquinol-10 [mitochondria] => 2 Ferrocytochrome C [mitochondria] + 4 H+ [cytosol] + Ubiquinone-10 [mitochondria]. Ubiquinol-6 cytochrome c reductase, Complex III, encoded by CYC1 and UQCR10 and MT-CYB and UQCRQ and UQCRB and UQCRC1 and UQCRC2 and UQCRFS1 and UQCRH and UQCR11.
- 4 Ferrocytochrome C [mitochondria] + 8 H+ [mitochondria] + O2 [mitochondria] => 4 Ferricytochrome c [mitochondria] + 2 H2O [mitochondria] + 4 H+ [cytosol]. Cytochromecoxidase,mitochondrialComplexIV (EC 1.9.3.1), encoded by MT-CO1 and MT-CO2 and COX7A1 and COX7A2 and COX7A2L and COX7B and COX7C and COX5A and COX8A and COX6B2 and COX6C and MT-CO3 and COX5B and COX8C and COX4I1 and COX7B2 and COX6A1 and COX6A2 and COX6B1 and COX4I2.